MNXR97774: 3-Decaprenyl-4-hydroxy-5-methoxybenzoate decarboxylation

Reaction: CO2 (MNXM13) + 2-methoxy-6-(all-trans-decaprenyl)phenol (MNXM4967) = H(+) (MNXM1) + 4-hydroxy-3-methoxy-5-(all-trans-decaprenyl)benzoate (MNXM738089)
Mass and charge balanced.
Compounds:
- CO2 (MNXM13; chebi:16526), CO2, charge 0, SMILES O=C=O
- 2-methoxy-6-(all-trans-decaprenyl)phenol (MNXM4967; chebi:50774), C57H88O2, charge 0, SMILES COC1=CC=CC(C/C=C(\C)CC/C=C(\C)CC/C=C(\C)CC/C=C(\C)CC/C=C(\C)CC/C=C(\C)CC/C=C(\C)CC/C=C(\C)CC/C=C(\C)CCC=C(C)C)=C1O
- H(+) (MNXM1; mnx:PROTON), H, charge 1, SMILES [H+]
- 4-hydroxy-3-methoxy-5-(all-trans-decaprenyl)benzoate (MNXM738089; chebi:62796), C58H87O4, charge -1, SMILES COC1=C(O)C(C/C=C(\C)CC/C=C(\C)CC/C=C(\C)CC/C=C(\C)CC/C=C(\C)CC/C=C(\C)CC/C=C(\C)CC/C=C(\C)CC/C=C(\C)CCC=C(C)C)=CC(C(=O)[O-])=C1
EC numbers: 4.1.1; 4.1.1.-; 4.1.1.130 (4-hydroxy-3-methoxy-5-polyprenylbenzoate decarboxylase)

The same reaction in each source database:
- BiGG DPHMBDCm (3-Decaprenyl-4-hydroxy-5-methoxybenzoate decarboxylation): CO2 CO2 + 2-Decaprenyl-6-methoxyphenol = H+ + 3-Decaprenyl-4-hydroxy-5-methoxybenzoate
- MetaCyc RXN-9285: H+ + 3-methoxy-4-hydroxy-5-all-trans-decaprenylbenzoate => 6-(all-trans-decaprenyl)-2-methoxy-phenol + CO2
- Rhea 81275: 4-hydroxy-3-methoxy-5-(all-trans-decaprenyl)benzoate + H(+) = 2-methoxy-6-(all-trans-decaprenyl)phenol + CO2
- ModelSEED rxn25481 (RXN-9285.c): H+ + 3-(3,7,11,15,19,23-decamethyltetracosa-2,6,10,14,18,22-hexaenyl) -4-hydroxy-5-methoxy-benzoic acid = CO2 + 2-methoxy-6-(all-trans-decaprenyl)phenol
- VMH DPHMBDCm: h + 3-Decaprenyl-4-hydroxy-5-methoxybenzoate => Carbon dioxide + 2-Decaprenyl-6-methoxyphenol
